Biosynthesis of Thiamyxin A, Thiamyxin B, Thiamyxin C, Thiamyxin D in unclassified genus Myxococcaceae MCy9487

Organism: unclassified genus Myxococcaceae MCy9487 (NCBI taxon 2986841)
Biosynthetic class: NRPS, Type I (thioesterases UYH37517.1 (Type I); release by hydrolysis [doi:10.1002/anie.202212946]); PKS, Type I (ketide length 2)
Locus: OP494098, positions 1-61619. Evidence linking the locus to the compound: Correlation of genomic and metabolomic data [doi:10.1002/anie.202212946]
Annotation: completeness unknown, quality questionable, entry retired (validation failed).

Compounds
- Thiamyxin A: C43H59N9O8S4, 957.3400 Da; class Macrocyclic; moieties DH-Ala, O-Me-Ser, Thiazole, Me-Thiazoline; SMILES O=C(N([C@@H](C(C)C)C1=NC(C2=O)=CS1)C)[C@H](COC)NC(C(NC([C@@](CS3)(C)N=C3C4=CSC([C@@](CS5)(C)N=C5[C@@H](NC([C@@H](C)NC(/C(CO2)=C\C(C)C)=O)=O)[C@H](CC)C)=N4)=O)=C)=O; bioactivity: antiviral at 2.47 micromolar, antibacterial; structure evidence: NMR [doi:10.1002/anie.202212946]; Mass spectrometry [doi:10.1002/anie.202212946]
- Thiamyxin B: C43H59N9O8S4, 957.3400 Da; class Macrocyclic; moieties DH-Ala, O-Me-Ser, Thiazole, Me-Thiazoline; SMILES O=C(N([C@@H](C(C)C)C1=NC(C2=O)=CS1)C)[C@H](COC)NC(C(NC([C@@](CS3)(C)N=C3C4=CSC([C@@](CS5)(C)N=C5[C@H](NC([C@@H](C)NC(/C(CO2)=C\C(C)C)=O)=O)[C@H](CC)C)=N4)=O)=C)=O; bioactivity: antiviral at 0.56 micromolar, antibacterial at 64.0 µg/mL; structure evidence: NMR [doi:10.1002/anie.202212946]; Mass spectrometry [doi:10.1002/anie.202212946]
- Thiamyxin C: C43H61N9O9S4, 975.3500 Da; class Linear; moieties DH-Ala, O-Me-Ser, Thiazole, Me-Thiazoline; SMILES CN([C@@H](C(C)C)C1=NC(C(O)=O)=CS1)C([C@H](COC)NC(C(NC([C@@](CS2)(C)N=C2C3=CSC([C@@](CS4)(C)N=C4[C@H](NC([C@@H](C)NC(/C(CO)=C\C(C)C)=O)=O)[C@@H](C)CC)=N3)=O)=C)=O)=O; bioactivity: antiviral at 14.56 micromolar, antibacterial at 32.0 µg/mL; structure evidence: NMR [doi:10.1002/anie.202212946]; Mass spectrometry [doi:10.1002/anie.202212946]
- Thiamyxin D: C46H67N9O11S4, 1049.3800 Da; class Linear; moieties DH-Ala, O-Me-Ser, Thiazole, Me-Thiazoline; SMILES O=C(N([C@@H](C(C)C)C1=NC(C(OCC(O)CO)=O)=CS1)C)[C@H](COC)NC(C(NC([C@@](CS2)(C)N=C2C3=CSC([C@@](CS4)(C)N=C4[C@H](NC([C@@H](C)NC(/C(CO)=C\C(C)C)=O)=O)[C@@H](C)CC)=N3)=O)=C)=O; bioactivity: antiviral at 10.0 micromolar, antibacterial at 64.0 µg/mL; structure evidence: NMR [doi:10.1002/anie.202212946]; Mass spectrometry [doi:10.1002/anie.202212946]

Enzyme order: thiA -> thiB -> thiC/[thiD]/thiI -> thiJ/[thiE] -> thiF -> thiG -> thiH => Thiamyxin A (O=C(C(NC([C@]1(N=C(C2=CSC([C@@]3(C)N=C([C@@H](NC([C@@H](C)NC(/C(COC(C4=CSC([C@H](C(C)C)N5C)=N4)=O)=C\C(C)C)=O)=O)[C@@H](C)CC)SC3)=N2)SC1)C)=O)=C)N[C@@H](COC)C5=O); Thiamyxin B (O=C(N([C@@H](C(C)C)C1=NC(C2=O)=CS1)C)[C@H](COC)NC(C(NC([C@@](CS3)(C)N=C3C4=CSC([C@@](CS5)(C)N=C5[C@H](NC([C@@H](C)NC(/C(CO2)=C\C(C)C)=O)=O)[C@H](CC)C)=N4)=O)=C)=O); Thiamyxin C (CN([C@@H](C(C)C)C1=NC(C(O)=O)=CS1)C([C@H](COC)NC(C(NC([C@@](CS2)(C)N=C2C3=CSC([C@@](CS4)(C)N=C4[C@H](NC([C@@H](C)NC(/C(CO)=C\C(C)C)=O)=O)[C@@H](C)CC)=N3)=O)=C)=O)=O); Thiamyxin D (O=C(N([C@@H](C(C)C)C1=NC(C(OCC(O)CO)=O)=CS1)C)[C@H](COC)NC(C(NC([C@@](CS2)(C)N=C2C3=CSC([C@@](CS4)(C)N=C4[C@H](NC([C@@H](C)NC(/C(CO)=C\C(C)C)=O)=O)[C@@H](C)CC)=N3)=O)=C)=O) [doi:10.1002/anie.202212946]

Operon: UYH37513, Orf1, ThiB, ThiA, ThiC, Orf2
Operon: Orf3, Orf4
Operon: UYH37520, Orf5, UYH37521, UYH37516, Orf9, Orf6, UYH37517, Orf7, Orf8, UYH37518, UYH37519

Annotated genes
- ThiA (UYH37510): polyketide synthase dehydratase domain-containing protein
- ThiB (UYH37511): amino acid adenylation domain-containing protein
- ThiC (UYH37512): AMP-binding protein
- UYH37513 (ThiD): amino acid adenylation domain-containing protein
- UYH37516 (ThiI): cytochrome P450
- UYH37517 (ThiJ): alpha/beta fold hydrolase
- UYH37518 (ThiE): amino acid adenylation domain-containing protein
- UYH37519 (ThiF): amino acid adenylation domain-containing protein
- UYH37520 (ThiG): amino acid adenylation domain-containing protein
- UYH37521 (ThiH): amino acid adenylation domain-containing protein

References: doi:10.1002/anie.202212946